Negative regulation of MAPK pathway

Organism: Homo sapiens
Source: Reactome R-HSA-5675221

Parent pathway: RAF/MAP kinase cascade
Child pathways:
- Negative feedback regulation of MAPK pathway

The duration and extent of activated MAPK signaling is regulated at many levels through mechanisms that include phosphorylation and dephosphorylation, changes to protein interacting partners and subcellular localization (reviewed in Matallanas et al, 2011).
Activated RAF proteins are subject to MAPK-dependent phosphorylation that promotes the subsequent dephosphorylation of the activation loop and NtA region, terminating RAF kinase activity. This dephosphorylation, catalyzed by PP2A and PP5, primes the RAF proteins for PKA or AKT-mediated phosphorylation of residues S259 and S621, restoring the 14-3-3 binding sites and returning the RAF proteins to the inactive state (von Kriegsheim et al, 2006; Dougherty et al, 2005; reviewed in Matallanas et al, 2011). The phosphorylated RAF1 NtA is also subject to additional regulation through binding to the PEBP1 protein, which promotes its dissociation from MAP2K substrates (Shin et al, 2009).
Activated MAPK proteins also phosphorylate T292 of MAP2K1; this phosphorylation limits the activity of MAP2K1, and indirectly affects MAP2K2 activity through by modulating the activity of the MAP2K heterodimer (Catalanotti et al, 2009; reviewed in Matallanas et al, 2011).
Dephosphorylation of MAPKs by the dual specificity MAPK phosphatases (DUSPs) plays a key role in limiting the extent of pathway activation (Owens et al, 2007; reviewed in Roskoski, 2012b). Class I DUSPs are localized in the nucleus and are induced by activation of the MAPK pathway, establishing a negative feedback loop, while class II DUSPs dephosphorylate cytoplasmic MAPKs (reviewed in Rososki, 2012b).
MAPK signaling is also regulated by the RAS GAP-mediated stimulation of intrinsic RAS GTPase activity which returns RAS to the inactive, GDP bound state (reviewed in King et al, 2013).
References, PMID: 19158341, 21779496, 17496916, 15664191, 23443682, 16892053, 19219045

Steps, following the curated links (steps without a link are placed after those that make their inputs):

1. PTPN3 binds p-T183,Y185 MAPK12
PTPN3 is a protein phosphatase that dephosphorylates MAPK12, also known as p38 gamma. Phosphorylation of the p38 family of MAPK is associated with suppression of RAS signaling, and consistent with this, binding and dephosphorylation of MAPK12 by PTPN3 promotes RAS-induced transformation (Tang et al, 2005; Hou et al, 2010; Chen et al, 2014).
Dephosphorylation is promoted by a direct binding between phosphorylated MAPK12 and PTPN3, mediated by an interaction between the PTPN3 PDZ domain and the isoform-specific ETPL domain of MAPK12. Binding of PTPN3 and phosphorylated MAPK12 relieves an autoinhibitory conformation of the phosphatase and promotes MAPK12 dephosphorylation (Hou et al, 2010; Chen et al, 2014). How dephosphorylated MAPK12 promotes RAS signaling remains to be elucidated.
Inputs: P-MAPK12 + PTPN3
Outputs: PTPN3:p-T183,Y185-MAPK12
Takes place in: cytosol
Where:
  P-MAPK12: with O-phospho-L-threonine at 183, O-phospho-L-threonine at 185
  PTPN3:p-T183,Y185-MAPK12 = complex of P-MAPK12, PTPN3
References, PMID: 25314968, 20332238, 15851477
Followed by: step 3

2. MAPK12 phosphorylates PTPN3
PTPN3 has been shown to bind to phosphorylated MAPK12 and promote its dephosphorylation, and this interaction is correlated with increased oncogenic signaling through RAS (Hou et al, 2010; Tang et al, 2005; Chen et al, 2014 ). Although the mechanism for this PTPN3 and MAPK12-dependent activation of RAS signaling is not known, dephosphorylation of MAPK12 allows the recovery of larger amounts of MAPK12 from a complex with ERK proteins, suggesting a possible mechanism. A more recent study, however, has found that PTPN3 is itself phosphorylated in a MAPK12-dependent fashion upon binding with phospho-MAPK12. This phosphorylation antagonizes SOB-induced growth inhibition and increases RAS-dependent oncogenic growth (Hou et al, 2012).
Inputs: PTPN3:p-T183,Y185-MAPK12 + ATP
Outputs: p-S459 PTPN3:p-T183,Y185-MAPK12 + ADP
Takes place in: cytosol
Catalyst: PTPN3:p-T183,Y185-MAPK12, protein serine/threonine kinase activity (active unit: MAPK12) (EC 2.7.11.-)
Where:
  p-S459 PTPN3:p-T183,Y185-MAPK12 = complex of P-MAPK12, p-S459 PTPN3
  p-S459 PTPN3: with O-phospho-L-serine at 459
References, PMID: 22730326, 25314968, 20332238, 15851477

3. PTPN3 dephosphorylates MAPK12
PTPN3-mediated dephosphorylation of MAPK12 promotes RAS signaling and transformation through an unknown mechanism (Tang et al, 2005; Hou et al, 2010; Chen et al, 2014). Consistent with a role for dephosphorylated MAPK12 and PTPN3 in promoting RAS signaling, depletion of PTPN3 or MAPK12 inhibits malignant growth in RAS-activated human cancer cell lines and in mouse models. In addition, RAS signaling increases protein levels of both MAPK12 and PTPN3, suggesting the presence of a positive feedback loop (Hou et al, 2010). Dephosphorylation of MAPK12 may promote its incorporation into complexes with ERK proteins, though the functional significance of this is unclear (Tang et al, 2005).
Inputs: PTPN3:p-T183,Y185-MAPK12 + 2 H2O
Outputs: 2 Pi + MAPK12 + PTPN3
Takes place in: cytosol
Catalyst: PTPN3:p-T183,Y185-MAPK12, protein tyrosine phosphatase activity (active unit: PTPN3) (EC 3.1.3.48)
References, PMID: 25314968, 20332238, 15851477

4. PTPN7 binds p-T,Y-MAPK
PTPN7 (HePTP) protein tyrosine phosphatase binds to MAPK1 (ERK2) (Saxena et al. 1999, Munoz et al. 2003) and MAPK3 (ERK1) (Oh-hora et al. 1999, Munoz et al. 2003). The interaction of PTPN7 with MAPKs involves the KIM (kinase-interaction motif) of PTPN7.
PTPN7 may have a preference for ERK2 over ERK1 (Pettiford and Herbst 2000). ERK1 used in the study by Oh-hora et al. 1999 was likely human, but it is not certain. In the study by Munoz et al. 2003, interaction of PTPN7 with rat ERK1 was demonstrated, but the origin of PTPN7 was not specified.
Inputs: p-ERK dimer + PTPN7
Outputs: PTPN7:p-T,Y-MAPK dimers
Takes place in: cytosol
Where:
  p-ERK dimer = any of phospho-ERK-1 dimer, p-T185,Y187 MAPK1 dimer
  phospho-ERK-1 dimer = complex of 2 p-T202,Y204-MAPK3
  p-T202,Y204-MAPK3: with O-phospho-L-threonine at 202, O4'-phospho-L-tyrosine at 204
  p-T185,Y187 MAPK1 dimer = complex of 2 p-T185,Y187-MAPK1
  p-T185,Y187-MAPK1: with O-phospho-L-threonine at 185, O4'-phospho-L-tyrosine at 187
  PTPN7:p-T,Y-MAPK dimers = complex of p-ERK dimer, PTPN7
References, PMID: 10206983, 10702794, 10415025, 12583813
Follows, from another pathway: p-T,Y MAPKs dimerize (in Frs2-mediated activation)
Followed by: step 5

5. PTPN7 dephosphorylates ERKs
Protein tyrosine phosphatase PTPN7 (also known as HePTP) dephosphorylates tyrosine residues of MAPK1 (ERK2) (Saxena et al. 1999, Pettiford and Herbst 2000) and MAPK3 (ERK1) (Saxena et al. 1999), leading to reduction in their catalytic activity.
Inputs: PTPN7:p-T,Y-MAPK dimers + 2 H2O
Outputs: 2 Pi + PTPN7:p-T-MAPK dimers
Takes place in: cytosol
Catalyst: PTPN7:p-T,Y-MAPK dimers, non-membrane spanning protein tyrosine phosphatase activity (active unit: PTPN7) (EC 3.1.3.48)
Where:
  PTPN7:p-T-MAPK dimers = complex of p-T-ERK dimers, PTPN7
  p-T-ERK dimers = any of p-T185-MAPK1 dimer, p-T203 MAPK3 dimer
  p-T185-MAPK1 dimer = complex of 2 p-T185-MAPK1
  p-T185-MAPK1: with O-phospho-L-threonine at 185
  p-T203 MAPK3 dimer = complex of 2 p-T202-MAPK3
  p-T202-MAPK3: with O-phospho-L-threonine at 202
References, PMID: 10702794, 10206983

6. PP5 dephosphorylates RAF1 S338
PPP5C dephosphorylates S338 in the NtA region of RAF1, which reduces the catalytic activity of RAF1 towards MAP2K proteins (von Kriegsheim et al, 2006; reviewed in Matallanas et al, 2011).
Inputs: p21RAS:GTP:activated RAF1 homo/heterodimer [plasma membrane] + H2O [cytosol]
Outputs: Pi [cytosol] + p21RAS:GTP:dephosphorylated RAF1 homo/heterodimer [plasma membrane]
Catalyst: PPP5C [cytosol], protein serine/threonine phosphatase activity (EC 3.1.3.16)
Where:
  p21RAS:GTP:activated RAF1 homo/heterodimer = complex of p-S338,Y341,T491,S494,S621 RAF1, YWHAB dimer, p21 RAS:GTP, 'activator' RAFs
  p-S338,Y341,T491,S494,S621 RAF1: with O-phospho-L-serine at 621, O4'-phospho-L-tyrosine at 341, O-phospho-L-serine at 338, O-phospho-L-threonine at 491, O-phospho-L-serine at 494
  YWHAB dimer = complex of 2 YWHAB
  p21 RAS:GTP = complex of GTP, mature p21 RAS
  mature p21 RAS = any of S-Farn-Me-PalmS KRAS4A, S-Farn-Me PalmS NRAS, S-Farn-Me-2xPalmS HRAS, S-Farn-Me KRAS4B
  S-Farn-Me-PalmS KRAS4A: with S-farnesyl-L-cysteine methyl ester at 186, S-palmitoyl-L-cysteine at 180
  S-Farn-Me PalmS NRAS: with S-farnesyl-L-cysteine methyl ester at 186, S-palmitoyl-L-cysteine at 181
  S-Farn-Me-2xPalmS HRAS: with S-farnesyl-L-cysteine methyl ester at 186, S-palmitoyl-L-cysteine at 181, S-palmitoyl-L-cysteine at 184
  S-Farn-Me KRAS4B: with S-farnesyl-L-cysteine methyl ester at 185
  'activator' RAFs = any of p-S446,S729-BRAF, p-S299,S302,T452,T455,S582 ARAF, p-S338,Y341,T491,S494,S621 RAF1, p-S446,T599,S602,S729 BRAF, p-S311,Y602 KSR1
  p-S446,S729-BRAF: with O-phospho-L-serine at 446, O-phospho-L-serine at 729
  p-S299,S302,T452,T455,S582 ARAF: with O-phospho-L-serine at 582, O-phospho-L-serine at 299, O4'-phospho-L-tyrosine at 302, O-phospho-L-threonine at 452, O-phospho-L-threonine at 455
  p-S446,T599,S602,S729 BRAF: with O-phospho-L-serine at 446, O-phospho-L-serine at 729, O-phospho-L-threonine at 599, O-phospho-L-serine at 602
  p-S311,Y602 KSR1: with O-phospho-L-serine at 311, O4'-phospho-L-tyrosine at 602
  p21RAS:GTP:dephosphorylated RAF1 homo/heterodimer = complex of YWHAB dimer, p-Y341,T491,S494,S621 RAF1, p21 RAS:GTP, 'activator' RAFs
  p-Y341,T491,S494,S621 RAF1: with O-phospho-L-serine at 621, O4'-phospho-L-tyrosine at 341, O-phospho-L-threonine at 491, O-phospho-L-serine at 494
References, PMID: 21779496, 16892053
Followed by: step 7

7. PP2A dephosphorylates RAF1
Along with PPP5C-mediated dephophosphorylation of the NtA region, PP2A contributes to the inactivation of RAF1 by mediating the dephosphorylation of AL loop residues. PP2A-mediated dephosphorylation of RAF1 may be stimulated by the prior hyperphosphorylation of RAF1 by MAPKs (Dougherty et al, 2005; reviewed in Matallanas et al, 2011).
Inputs: H2O [cytosol] + p21RAS:GTP:dephosphorylated RAF1 homo/heterodimer [plasma membrane]
Outputs: p21RAS:GTP:p-S621 RAF1 homo/heterodimer [plasma membrane] + Pi [cytosol]
Catalyst: PP2A [cytosol], protein serine/threonine phosphatase activity (EC 3.1.3.16)
Activators (+): hyperphosphorylated RAF1 [plasma membrane]
Where:
  p21RAS:GTP:p-S621 RAF1 homo/heterodimer = complex of YWHAB dimer, p21 RAS:GTP, p-S621-RAF1, 'activator' RAFs
  p-S621-RAF1: with O-phospho-L-serine at 621
  PP2A = complex of PP2A regulatory subunit B56, PP2A-catalytic subunit C, PP2A-subunit A
  PP2A regulatory subunit B56 = any of PPP2R5A, PPP2R5B, PPP2R5D, PPP2R5C, PPP2R5E
  PP2A-catalytic subunit C = any of PPP2CA, PPP2CB
  PP2A-subunit A = any of PPP2R1A, PPP2R1B
  hyperphosphorylated RAF1: with O-phospho-L-serine at 621, O4'-phospho-L-tyrosine at 341, O-phospho-L-serine at 338, O-phospho-L-threonine at 491, O-phospho-L-serine at 494, O-phospho-L-serine at 29, O-phospho-L-serine at 43, O-phospho-L-serine at 259, O-phospho-L-serine at 296, O-phospho-L-serine at 301, O-phospho-L-serine at 642
References, PMID: 21779496, 15664191

8. BRAP binds RAS:GTP
BRAP is a negative regulator of the RAF/MAPK cascade that inhibits the homo- and heterodimerization of KSR1 and RAF and preventing downstream signal propagation (Matheny et al, 2004; Chen et al, 2008; reviewed in Matheny et al, 2009). Upon RAS stimulation, BRAP binds to RAS:GTP. This stimulates BRAP's E3 HECT ubiquitin ligase activity, promoting its autoubiquitination and thereby relieving the inhibition of KSR1 activity (Matheny et al, 2004; reviewed in Matheny et al, 2009). USP15 is a deubiquitinase that stabilizes BRAP protein levels and thus acts to dampen MAPK signaling (Hayes et al, 2013).
Inputs: BRAP [cytosol] + p21 RAS:GTP [plasma membrane]
Outputs: p21 RAS:GTP:BRAP [plasma membrane]
Where:
  p21 RAS:GTP:BRAP = complex of BRAP, p21 RAS:GTP
References, PMID: 19091743, 23105109, 14724641, 18332145
Followed by: step 9

9. BRAP autoubiquitinates
Binding to activated RAS stimulates the ubiquitinase activity of BRAP, promoting autoubiquitination and relieving the inhibition of KSR1 (Methany et al, 2004; Chen et al, 2008; Methany et al, 2009).
Inputs: p21 RAS:GTP:BRAP [plasma membrane] + ubiquitin [cytosol]
Outputs: p21 RAS:GTP:ub-BRAP [plasma membrane]
Catalyst: p21 RAS:GTP:BRAP [plasma membrane], ubiquitin protein ligase activity (active unit: BRAP) (EC 2.3.2.-)
Where:
  ubiquitin = any of RPS27A(1-76), UBA52(1-76), UBB(1-76), UBB(77-152), UBB(153-228), UBC(1-76), UBC(77-152), UBC(153-228), UBC(229-304), UBC(305-380), UBC(381-456), UBC(457-532), UBC(533-608), UBC(609-684)
  p21 RAS:GTP:ub-BRAP = complex of ub-BRAP, p21 RAS:GTP
  ub-BRAP: with ubiquitinylated lysine
References, PMID: 19091743, 14724641, 18332145

10. PEBP1 binds activated RAF1
PEBP1, also known as RKIP (Raf kinase inhibitor protein), is a negative regulator of RAF1 that binds to the phosphorylated NtA region and prevents activation of MAP2K substrates (Yeung et al, 1999; Yeung et al, 2000; Rath et al, 2008; Park et al, 2006; reviewed in Lorenz et al, 2014). Relief of this PEBP1 repression of RAF1 activity is stimulated by phosphorylation of PEBP1, which promotes it dissociation from RAF1. Candidate kinases for phosphorylation of PEBP1 include PKC and the MAPKs themselves, which would establish a positive feedback loop stimulating MAPK pathway activity (Corbit et al, 2003; Cho et al, 2003; Shin et al, 2009).
Inputs: p21RAS:GTP:activated RAF1 homo/heterodimer [plasma membrane] + PEBP1 [cytosol]
Outputs: p21 RAS:GTP:activated RAF1 homo/heterodimer:PEBP1 [plasma membrane]
Where:
  p21 RAS:GTP:activated RAF1 homo/heterodimer:PEBP1 = complex of p21RAS:GTP:activated RAF1 homo/heterodimer, PEBP1
References, PMID: 19158341, 17097642, 10757792, 10490027, 18294816, 25597358

11. Cytosolic DUSPs dephosphorylate MAPKs
MAPKs are inactivated by dephosphorylation of the activation loop T and Y residues by dual-specificity MAPK phosphatases (DUSPs) (reviewed in Roskoski, 2012b). Cytosolic MAPKs are dephosphorylated by the MAPK-specific class II DUSPs 6,7 and 9, but may also be dephosphorylated by cytosolic forms of class III DUSPs 8, 10 and 16, which preferentially dephosphorylate p38 and JNK MAP kinases (reviewed in Bermudez et al, 2010; Kandoh and Nishida, 2007).
Inputs: p-T,Y MAPK monomers and dimers + H2O
Outputs: MAPK monomers and dimers + Pi
Takes place in: cytosol
Catalyst: cytosolic MAPK DUSPs, protein tyrosine/serine/threonine phosphatase activity (EC 3.1.3)
Where:
  p-T,Y MAPK monomers and dimers = any of p-ERK dimer, p-T,Y MAPKs
  p-T,Y MAPKs = any of p-T202,Y204-MAPK3, p-T185,Y187-MAPK1
  MAPK monomers and dimers = any of MAPKs, MAPK1 dimer, MAPK3 dimer
  MAPKs = any of MAPK1, MAPK3
  MAPK1 dimer = complex of 2 MAPK1
  MAPK3 dimer = complex of 2 MAPK3
  cytosolic MAPK DUSPs = any of DUSP6, DUSP7, DUSP9, DUSP16, DUSP10, DUSP8
References, PMID: 17208316, 22569528, 20463170
Follows, from another pathway: p-T,Y MAPKs dimerize (in Frs2-mediated activation)

12. PAQR3 binds inactive RAFs
PAQR3, also known as RKTG (Raf kinase trapping to Golgi) is a multi-pass transmembrane protein that binds to RAF1 and BRAF and sequesters them in the Golgi. This inhibits the interaction of RAF with activated RAS and the plasma membrane and inhibits RAF signaling (Feng et al, 2007; Fan et al, 2008; Luo et al, 2008).
Inputs: PAQR3 [Golgi membrane] + inactive RAFs [cytosol]
Outputs: PAQR3:inactive RAFs [Golgi membrane]
Where:
  inactive RAFs = any of p-S259,S621-RAF1, p-S214,S582 ARAF, p-S365,S446,S729 BRAF
  p-S259,S621-RAF1: with O-phospho-L-serine at 259, O-phospho-L-serine at 621
  p-S214,S582 ARAF: with O-phospho-L-serine at 214, O-phospho-L-serine at 582
  p-S365,S446,S729 BRAF: with O-phospho-L-serine at 365, O-phospho-L-serine at 446, O-phospho-L-serine at 729
  PAQR3:inactive RAFs = complex of PAQR3, inactive RAFs
References, PMID: 18547165, 17724343, 18515281

13. BRAP binds KSR1:MARK3
BRAP is a negative regulator of MAPK signaling that binds KSR1 as assessed by coimmunoprecipitation. This interaction abrogates KSR1 homodimer and KSR1:RAF heterodimer formation, and disrupts the recruitment of MAP2K kinases to RAF (Methany et al, 2004; Chen et al, 2008; reviewed in Methany et al, 2009). BRAP inhibition of KSR1 is relieved in an unknown manner by autoubiquitination after RAS pathway activation (reviewed in Methany et al, 2009).
Inputs: KSR1:MARK3 + BRAP
Outputs: BRAP:KSR1:MARK3
Takes place in: cytosol
Where:
  KSR1:MARK3 = complex of MARK3, KSR1
  BRAP:KSR1:MARK3 = complex of KSR1:MARK3, BRAP
References, PMID: 19091743, 14724641, 18332145

14. Nuclear DUSPs dephosphorylate MAPKs
MAPKs are inactivated by dephosphorylation of the activation loop T and Y residues by dual-specificity MAPK phosphatases (DUSPs) (reviewed in Roskoski, 2012b). Class 1 DUSPs, including DUSP 1, 2, 4 and 5 are nuclear and are generally activated by the same extracellular stimuli that promote MAPK signaling, establishing a negative feedback loop. DUSP5 is specific for MAPK3 and 1, while the other class 1 enzymes have broad specificity. Nuclear MAPKs may also be inactivated by nuclear forms of class III DUSPs, including DUSP8, 10 and 16, although the preferred substrate of these enzymes are the p38 and JNK MAP kinases (reviewed in Bermudez et al, 2010; Kondoh and Nishida, 2007).
Inputs: p-T,Y MAPK monomers and dimers [nucleoplasm] + H2O [cytosol]
Outputs: Pi [nucleoplasm] + MAPK monomers and dimers [nucleoplasm]
Catalyst: nuclear MAPK DUSPs [nucleoplasm], protein tyrosine/serine/threonine phosphatase activity (EC 3.1.3)
Where:
  nuclear MAPK DUSPs = any of DUSP5, DUSP1, DUSP2, DUSP4, DUSP8, DUSP10, DUSP16
References, PMID: 17208316, 22569528, 20463170
Follows, from another pathway: Phosphorylated MAPKs translocate into the nucleus (in RAF/MAP kinase cascade)

Members (sub-pathways included) (43): ARAF, BRAF, BRAP, DUSP1, DUSP10, DUSP16, DUSP2, DUSP4, DUSP5, DUSP6, DUSP7, DUSP8, DUSP9, HRAS, KRAS, KSR1, MAP2K1, MAP2K2, MAPK1, MAPK12, MAPK3, MARK3, NRAS, PAQR3, PEBP1, PPP2CA, PPP2CB, PPP2R1A, PPP2R1B, PPP2R5A, PPP2R5B, PPP2R5C, PPP2R5D, PPP2R5E, PPP5C, PTPN3, PTPN7, RAF1, RPS27A, UBA52, UBB, UBC, YWHAB